Pathway figure: Prediction of chemoreceptors and signaling pathways in V
Paper: The chemosensory systems of Vibrio cholerae . Davi R. Ortega, et al. Mol Microbiol. 2020 Sep;114(3):367-376. PMC7534058, F5

Caption: Prediction of chemoreceptors and signaling pathways in V. cholerae. Each chemoreceptor is represented by a simplified cartoon of its topology and labeled by their locus number and heptad classes in parentheses. Chemosensory clusters I/F9 (orange), II/F6(yellow), and III/F7 (green) are represented in the cartoon. Chemoreceptor genes encoded with core components of the system is shown in bold. The arrows show the chemoreceptors that could potentially signal through a different chemosensory pathway with some experimental evidence (solid) and with bioinformatic evidence only (dotted)
